Organism: Homo sapiens
Category: Metabolite Pathway / Drug Action

## Description
Propiomazine is a phenothiazine H1-antihistamine. H1-antihistamines interfere with the agonist action of histamine at the H1 receptor and are administered to attenuate inflammatory process in order to treat conditions such as allergic rhinitis, allergic conjunctivitis, and urticaria. Reducing the activity of the NF-κB immune response transcription factor through the phospholipase C and the phosphatidylinositol (PIP2) signalling pathways also decreases antigen presentation and the expression of pro-inflammatory cytokines, cell adhesion molecules, and chemotactic factors. Furthermore, lowering calcium ion concentration leads to increased mast cell stability which reduces further histamine release. First-generation antihistamines readily cross the blood-brain barrier and cause sedation and other adverse central nervous system (CNS) effects (e.g. nervousness and insomnia). Second-generation antihistamines are more selective for H1-receptors of the peripheral nervous system (PNS) and do not cross the blood-brain barrier. Consequently, these newer drugs elicit fewer adverse drug reactions.

## Reactions
1. Transport: Calcium [Endoplasmic Reticulum] => Calcium [Cytoplasm]; transporter: Inositol 1,4,5-trisphosphate receptor type 1 (ITPR1)
2. Histamine H1 receptor (Homo sapiens)_Gαq (Homo sapiens)_Guanosine diphosphate_Gβγ (Homo sapiens) (HRH1, GNAQ, GNB1, GNG2) => Histamine_Histamine H1 receptor (Homo sapiens) (HRH1) + Guanosine triphosphate_Gαq (Homo sapiens) (GNAQ) + Gβγ (GNB1, GNG2); in Cell Membrane
3. Water + phosphatidylinositol 4,5-bisphosphate => 1,2-diacyl-sn-glycerol + Inositol 1,4,5-trisphosphate; enzyme: 1-phosphatidylinositol 4,5-bisphosphate phosphodiesterase beta-1 (PLCB1); in Cell Membrane

## Regulation
[Guanosine triphosphate:Gαq] activates (+) Phospholipase C, beta 1
Histamine activates (+) [Histamine H1 receptor:Gαq:Guanosine diphosphate:Gβγ]
1,2-Diacyl-sn-glycerol activates (+) protein kinase C beta
Inositol 1,4,5-trisphosphate activates (+) Inositol 1,4,5-trisphosphate receptor type 1 (ITPR1)
protein kinase C beta activates (+) Nuclear factor NF-kappa-B p105 subunit (NFKB1)
Calcium activates (+) protein kinase C beta
Propiomazine inhibits (-) [Histamine:Histamine H1 receptor]

## Linked pathways
Mast Cells Release Histamine via Histamine

## Proteins
Gβ (GNB1, P62873); Protein kinase C beta type (PRKCB, P05771); Inositol 1,4,5-trisphosphate receptor type 1 (ITPR1, Q14643); Guanine nucleotide-binding protein G(q) subunit alpha (GNAQ, P50148); 1-phosphatidylinositol 4,5-bisphosphate phosphodiesterase beta-1 (PLCB1, Q9NQ66); Gγ (GNG2, P59768); Nuclear factor NF-kappa-B p105 subunit (NFKB1, P19838); Histamine H1 receptor (HRH1, P35367)

## Metabolites
1,2-diacyl-sn-glycerol; Calcium; Guanosine diphosphate; Guanosine triphosphate; Histamine; Inositol 1,4,5-trisphosphate; Propiomazine; Water; phosphatidylinositol 4,5-bisphosphate

## References
PMID 22035879, PMID 7913608, PMID 2174351, PMID 11118617, PMID 10760467, PMID 9628581, PMID 27108799, PMID 3095147, PMID 16710414, PMID 10833460, PMID 17974005

Pathway: Propiomazine H1-Antihistamine Action (SMP0062625, PW063580)